MNXR175794: RXN-10658.c

Reaction: O-[S-3-oxo-(9Z-hexadecenoylpantetheine)-4'-phosphoryl]-L-serine residue + CO2 + ACP = O-(S-7Z-tetradecenoylpantetheine-4'-phosphoryl)-L-serine residue + Malonyl-acyl-carrierprotein-
Not balanced or not checked.
EC numbers: 2.3.1.41 (beta-ketoacyl-[acyl-carrier-protein] synthase I)

The same reaction in each source database:
- ModelSEED rxn21012 (RXN-10658.c): 2 H+ + Malonyl-acyl-carrierprotein- + Cis-Delta7-tetradecenoyl-ACPs = CO2 + ACP + 3-oxo-cis-D9-hexadecenoyl-ACPs
- ModelSEED rxn38294 (RXN-10658.e): 2 H+ + Malonyl-acyl-carrierprotein- + Cis-Delta7-tetradecenoyl-ACPs = CO2 + ACP + 3-oxo-cis-D9-hexadecenoyl-ACPs
